Organism: Brucella abortus biovar 1 (strain 9-941)

Sub-pathway: pyridoxal 5'-phosphate from pyridoxamine 5'-phosphate
Step 1 of 1: Pyridoxine/pyridoxamine 5'-phosphate oxidase, gene pdxH (BruAb1_0439), UniProt Q57EU9, EC 1.4.3.5
  pyridoxamine 5'-phosphate + O2 + H2O = pyridoxal 5'-phosphate + H2O2 + NH4(+) [RHEA:15817]
  pyridoxine 5'-phosphate + O2 = pyridoxal 5'-phosphate + H2O2 [RHEA:15149]
  Cofactors: FMN
  Evidence for the pathway: by sequence model

Sub-pathway: pyridoxal 5'-phosphate from pyridoxine 5'-phosphate
Step 1 of 1: Pyridoxine/pyridoxamine 5'-phosphate oxidase, gene pdxH (BruAb1_0439), UniProt Q57EU9, EC 1.4.3.5
  pyridoxamine 5'-phosphate + O2 + H2O = pyridoxal 5'-phosphate + H2O2 + NH4(+) [RHEA:15817]
  pyridoxine 5'-phosphate + O2 = pyridoxal 5'-phosphate + H2O2 [RHEA:15149]
  Cofactors: FMN
  Function: Catalyzes the oxidation of either pyridoxine 5'-phosphate (PNP) or pyridoxamine 5'-phosphate (PMP) into pyridoxal 5'-phosphate (PLP).
  Evidence for the pathway: by sequence model

Pathway: pyridoxal 5'-phosphate salvage (cofactor metabolism) in Brucella abortus biovar 1 (strain 9-941).
